Hyper-IgD Syndrome
Source: PathBank, through Pathway Commons. Organism: Homo sapiens.
Genes (23): ACAT1, ACAT2, CYP51A1, DHCR24, EBP, FDFT1, FDPS, GGPS1, HMGCR, HMGCS2, HSD17B7, IDI1, LIPA, LSS, MSMO1, MVD, MVK, NSDHL, PMVK, SC5D, SOAT1, SQLE, TM7SF2
Small molecules (35): (3S)-3-hydroxy-3-methylglutaryl-CoA; (R)-5-diphosphomevalonic acid; (R)-5-phosphomevalonic acid; (S)-2,3-epoxysqualene; 14-demethyllanosterol; 2-trans,6-trans-farnesyl diphosphate; 24,25-dihydrolanosterol; 3-Keto-4-methylzymosterol; 4,4-Dimethyl-5a-cholesta-8-en-3b-ol; 4,4-dimethyl-5alpha-cholesta-8,14,24-trien-3beta-ol; 4a-Carboxy-4b-methyl-5a-cholesta-8,24-dien-3b-ol; 4alpha-methylzymosterol; 5alpha-cholest-7-en-3beta-ol; 5alpha-cholest-8-en-3beta-ol; 5alpha-cholesta-7,24-dien-3beta-ol; 7-dehydrodesmosterol; 8-Dehydrocholesterol; Coenzyme A; acetoacetyl-CoA; acetyl-CoA; calciol; cholesta-5,7-dien-3beta-ol; cholesterol; cholesteryl ester; desmosterol; formic acid; geranyl diphosphate; hexadecanoic acid; isopentenyl diphosphate; lanosterol; mevalonic acid; prenyl diphosphate; squalene; water; zymosterol
These relations were computed from reaction records, so a cited paper may support only one of the underlying steps.

Binary relations derived from the pathway's reactions:
ACAT1 catalyses a step that precedes the step catalysed by ACAT2 [PMID 5725512, 15733928, 17371050]; HMGCS2 [PMID 676035, 3709573, 5725512, 7893153, 11479731, 17371050].
ACAT2 catalyses a step that precedes the step catalysed by ACAT1 [PMID 5725512, 15733928, 17371050]; HMGCS2 [PMID 1358203, 7893153, 15733928].
CYP51A1 catalyses a step that precedes the step catalysed by TM7SF2 [PMID 2007571, 3771545, 8619637, 11969204, 12618959, 16784888 and 1 more].
DHCR24 catalyses a step that precedes the step catalysed by CYP51A1, MSMO1; EBP [PMID 10391218, 10391219, 11519011, 14404284, 17984220, 19520779 and 2 more]; SC5D [PMID 3037232, 10344195, 10786622, 11519011, 12189593, 17984220 and 2 more].
EBP catalyses a step that precedes the step catalysed by DHCR24 [PMID 3037232, 9894009, 10391219, 11519011, 12133002, 17984220 and 2 more]; SC5D [PMID 2422166, 3997841, 9291139, 9894009, 10344195, 10391218 and 8 more].
FDFT1 catalyses a step that precedes the step catalysed by SQLE [PMID 7864626, 10666321, 10896663].
FDPS catalyses a step that precedes the step catalysed by GGPS1 [PMID 7295734, 9741684, 10026212, 16684881, 16698791, 33246356].
GGPS1 catalyses a step that precedes the step catalysed by FDPS [PMID 7295734, 9741684, 10026212, 16684881, 16698791, 33246356].
HMGCS2 catalyses a step that precedes the step catalysed by ACAT1 [PMID 676035, 3709573, 5725512, 7893153, 11479731, 17371050]; ACAT2 [PMID 1358203, 7893153, 15733928].
LSS catalyses a step that precedes the step catalysed by CYP51A1 [PMID 2007571, 3771545, 5918048, 8593458, 8619637, 11969204 and 2 more]; DHCR24 [PMID 1577721, 3356951, 3746668, 5918048, 8593458, 14404284 and 3 more].
MSMO1 catalyses a step that precedes the step catalysed by NSDHL [PMID 240818, 4401584, 7228857, 8663358, 10710235, 12829805 and 1 more].
MVD catalyses a step that precedes the step catalysed by FDPS [PMID 7295734, 8188698, 8626466, 9741684, 10026212, 16684881 and 2 more]; GGPS1 [PMID 6833883, 8626466, 9741684, 10026212, 16684881, 16698791 and 6 more].
NSDHL catalyses a step that precedes the step catalysed by HSD17B7 [PMID 4401584, 10710235, 11969204, 12829805, 14506130].
SC5D catalyses a step that precedes the step catalysed by DHCR24, EBP.
SQLE catalyses a step that precedes the step catalysed by LSS [PMID 5918048, 8593458, 10666321, 14766201].
TM7SF2 catalyses a step that precedes the step catalysed by DHCR24; MSMO1 [PMID 16784888].
4a-Carboxy-4b-methyl-5a-cholesta-8,24-dien-3b-ol is consumed under control of NSDHL.
Coenzyme A is consumed under control of ACAT1, ACAT2.
Each of acetoacetyl-CoA, acetyl-CoA is consumed under control of ACAT1, ACAT2, HMGCS2.
water is consumed under control of HMGCS2.
squalene is consumed under control of SQLE [PMID 10666321].
(S)-2,3-epoxysqualene is consumed under control of LSS [PMID 5918048, 8593458, 14766201, 17925399, 17925400, 18830876 and 1 more].
(3S)-3-hydroxy-3-methylglutaryl-CoA is consumed under control of HMGCR [PMID 2991281, 6833883, 17015489, 18216769].
hexadecanoic acid is consumed under control of LIPA, SOAT1.
(R)-5-diphosphomevalonic acid is consumed under control of MVD [PMID 6833883, 8188698, 8626466, 17015489, 18216769].
prenyl diphosphate is consumed under control of FDPS, GGPS1 [PMID 9741684, 10026212, 16684881, 33246356]; IDI1.
cholesterol is consumed under control of DHCR24, LIPA; SOAT1 [PMID 8049197, 8407899, 9020103, 9756920, 9857049, 10438503 and 4 more].
5alpha-cholesta-7,24-dien-3beta-ol is consumed under control of DHCR24 [PMID 3037232, 11519011, 17984220, 19520779, 19520780].
lanosterol is consumed under control of CYP51A1 [PMID 2007571, 3771545, 8619637, 11969204, 18694951, 20149798]; DHCR24 [PMID 1577721, 3356951, 3746668, 14404284, 23050906, 24095826].
isopentenyl diphosphate is consumed under control of FDPS, GGPS1, IDI1.
5alpha-cholest-7-en-3beta-ol is consumed under control of DHCR24; EBP [PMID 11111101]; SC5D [PMID 10344195, 10786622, 12189593, 12812989, 14404284, 26114596].
geranyl diphosphate is consumed under control of FDPS, GGPS1 [PMID 9741684, 10026212, 16684881].
2-trans,6-trans-farnesyl diphosphate is consumed under control of FDFT1.
(R)-5-phosphomevalonic acid is consumed under control of PMVK.
desmosterol is consumed under control of DHCR24 [PMID 6833883, 11519011, 17015489, 17984220, 18216769, 19520779 and 2 more].
cholesta-5,7-dien-3beta-ol is consumed under control of DHCR24, EBP, SC5D.
4,4-dimethyl-5alpha-cholesta-8,14,24-trien-3beta-ol is consumed under control of TM7SF2 [PMID 12618959, 16784888].
zymosterol is consumed under control of DHCR24 [PMID 11519011, 14404284, 17984220, 19520779, 19520780, 26114596]; EBP [PMID 2422166, 9894009, 10391218, 10391219, 12133002].
14-demethyllanosterol is consumed under control of DHCR24, MSMO1.
mevalonic acid is consumed under control of MVK [PMID 9392419].
Each of 7-dehydrodesmosterol, 24,25-dihydrolanosterol is consumed under control of DHCR24.
3-Keto-4-methylzymosterol is consumed under control of HSD17B7.
4a-Carboxy-4b-methyl-5a-cholesta-8,24-dien-3b-ol is used to produce 3-Keto-4-methylzymosterol.
Coenzyme A is used to produce acetyl-CoA.
acetoacetyl-CoA is used to produce (3S)-3-hydroxy-3-methylglutaryl-CoA, Coenzyme A, acetyl-CoA.
acetyl-CoA is used to produce (3S)-3-hydroxy-3-methylglutaryl-CoA, Coenzyme A, acetoacetyl-CoA.
water is used to produce (3S)-3-hydroxy-3-methylglutaryl-CoA, Coenzyme A.
squalene is used to produce (S)-2,3-epoxysqualene [PMID 1964954, 10666321].
(S)-2,3-epoxysqualene is used to produce lanosterol [PMID 5918048, 8593458, 14766201, 17925399, 17925400, 18830876 and 1 more].
(3S)-3-hydroxy-3-methylglutaryl-CoA is used to produce Coenzyme A, mevalonic acid.
hexadecanoic acid is used to produce cholesteryl ester, water.
(R)-5-diphosphomevalonic acid is used to produce isopentenyl diphosphate.
prenyl diphosphate is used to produce isopentenyl diphosphate; geranyl diphosphate [PMID 9741684, 10026212, 16684881, 33246356].
cholesterol is used to produce water; cholesteryl ester [PMID 4335615, 4340992, 8049197, 8407899, 9756920, 9829992 and 7 more]; desmosterol [PMID 11111101].
5alpha-cholesta-7,24-dien-3beta-ol is used to produce 5alpha-cholest-7-en-3beta-ol [PMID 7946524, 17984220, 19520779, 19520780]; 7-dehydrodesmosterol [PMID 3997841, 10344195, 12189593, 12812989].
lanosterol is used to produce 4,4-dimethyl-5alpha-cholesta-8,14,24-trien-3beta-ol [PMID 2007571, 3771545, 7946524, 8619637, 10405341, 11111101 and 2 more]; 24,25-dihydrolanosterol [PMID 14404284, 23050906, 24095826]; formic acid.
isopentenyl diphosphate is used to produce 2-trans,6-trans-farnesyl diphosphate, geranyl diphosphate, prenyl diphosphate.
5alpha-cholest-7-en-3beta-ol is used to produce 5alpha-cholesta-7,24-dien-3beta-ol [PMID 7946524]; 5alpha-cholest-8-en-3beta-ol [PMID 4475632, 5810070, 11111101, 12133002]; cholesta-5,7-dien-3beta-ol [PMID 10344195, 12189593, 12812989, 14404284, 26114596].
geranyl diphosphate is used to produce 2-trans,6-trans-farnesyl diphosphate.
2-trans,6-trans-farnesyl diphosphate is used to produce squalene.
(R)-5-phosphomevalonic acid is used to produce (R)-5-diphosphomevalonic acid.
desmosterol is used to produce cholesterol [PMID 6833883, 11111101, 11519011, 17015489, 17984220, 18216769 and 2 more].
cholesta-5,7-dien-3beta-ol is used to produce 5alpha-cholest-7-en-3beta-ol, 7-dehydrodesmosterol, 8-Dehydrocholesterol, calciol; cholesterol [PMID 9465114, 14404284, 15670717, 26114596].
4,4-dimethyl-5alpha-cholesta-8,14,24-trien-3beta-ol is used to produce 14-demethyllanosterol [PMID 7946524, 9878250, 11969204, 12618959, 16784888].
zymosterol is used to produce 5alpha-cholesta-7,24-dien-3beta-ol [PMID 2422166, 10391218, 10391219]; 5alpha-cholest-8-en-3beta-ol [PMID 9291139, 9638657, 11519011, 12162789, 14404284, 17984220 and 3 more].
14-demethyllanosterol is used to produce 4a-Carboxy-4b-methyl-5a-cholesta-8,24-dien-3b-ol [PMID 6299366, 7430141, 14653780]; 4,4-Dimethyl-5a-cholesta-8-en-3b-ol.
4alpha-methylzymosterol is used to produce zymosterol [PMID 11108725].
mevalonic acid is used to produce (R)-5-phosphomevalonic acid.
7-dehydrodesmosterol is used to produce desmosterol [PMID 9465114, 10329655, 11111101]; cholesta-5,7-dien-3beta-ol.
24,25-dihydrolanosterol is used to produce lanosterol.
3-Keto-4-methylzymosterol is used to produce 4alpha-methylzymosterol.
Each of ACAT1, ACAT2 controls production of Coenzyme A, acetoacetyl-CoA, acetyl-CoA.
CYP51A1 controls production of 4,4-dimethyl-5alpha-cholesta-8,14,24-trien-3beta-ol [PMID 2007571, 3771545, 8619637, 11969204, 20149798]; formic acid.
DHCR24 controls production of 4,4-Dimethyl-5a-cholesta-8-en-3b-ol, 5alpha-cholesta-7,24-dien-3beta-ol, 7-dehydrodesmosterol, cholesta-5,7-dien-3beta-ol, desmosterol, lanosterol; cholesterol [PMID 6833883, 11519011, 17015489, 17984220, 18216769, 19520779 and 2 more]; 5alpha-cholest-8-en-3beta-ol [PMID 11519011, 14404284, 17984220, 19520779, 19520780, 26114596]; 5alpha-cholest-7-en-3beta-ol [PMID 3037232, 11519011, 17984220, 19520779, 19520780]; 24,25-dihydrolanosterol [PMID 1577721, 3356951, 3746668, 14404284, 23050906, 24095826].
EBP controls production of cholesterol; 5alpha-cholesta-7,24-dien-3beta-ol [PMID 2422166, 9894009, 10391218, 10391219, 12133002]; 5alpha-cholest-8-en-3beta-ol [PMID 11111101].
FDFT1 controls production of squalene [PMID 1318747, 7864626, 10896663].
Each of FDPS, GGPS1 controls production of geranyl diphosphate [PMID 9741684, 10026212, 16684881, 33246356]; 2-trans,6-trans-farnesyl diphosphate.
HMGCR controls production of Coenzyme A, mevalonic acid.
HMGCS2 controls production of Coenzyme A; (3S)-3-hydroxy-3-methylglutaryl-CoA [PMID 1358203, 7893153, 11479731].
HSD17B7 controls production of 4alpha-methylzymosterol [PMID 12829805].
IDI1 controls production of prenyl diphosphate [PMID 8806705]; isopentenyl diphosphate.
LIPA controls production of cholesteryl ester, water.
LSS controls production of lanosterol [PMID 5918048, 8593458, 14766201, 17925399, 17925400, 18830876 and 1 more].
MSMO1 controls production of 4a-Carboxy-4b-methyl-5a-cholesta-8,24-dien-3b-ol.
MVD controls production of isopentenyl diphosphate.
MVK controls production of (R)-5-phosphomevalonic acid.
NSDHL controls production of 3-Keto-4-methylzymosterol.
PMVK controls production of (R)-5-diphosphomevalonic acid [PMID 6833883, 11111079, 14729858, 16519518, 17015489, 18216769].
SC5D controls production of 5alpha-cholest-7-en-3beta-ol; cholesta-5,7-dien-3beta-ol [PMID 10344195, 10786622, 12189593, 12812989, 14404284, 26114596].
SOAT1 controls production of water; cholesteryl ester [PMID 8049197, 8407899, 9756920, 10438503, 11584272, 15850387 and 2 more].
SQLE controls production of (S)-2,3-epoxysqualene [PMID 10666321].
TM7SF2 controls production of 14-demethyllanosterol [PMID 12618959, 16784888].
Coenzyme A reacts with acetoacetyl-CoA.
acetoacetyl-CoA reacts with acetyl-CoA, water.
acetyl-CoA reacts with water.
hexadecanoic acid reacts with cholesterol.
prenyl diphosphate reacts with isopentenyl diphosphate.
isopentenyl diphosphate reacts with geranyl diphosphate.